MNXR135148: Dolichyl-diphosphate:polyphosphate phosphotransferase

Reaction: dolichyl phosphate (MNXM1107957) = C80 dolichol diphosphate (MNXM726933)
Not balanced or not checked.
Compounds:
- dolichyl phosphate (MNXM1107957; chebi:16214), C25H45O4P, charge 0, SMILES CC(C)=CCC/C(C)=C/CC/C(C)=C/CC/C(C)=C\CCC(C)CCOP(=O)(O)O
- C80 dolichol diphosphate (MNXM726933; metacycM:CPD-17851), C80H131O7P2, charge -3, SMILES CC(C)=CCC/C(C)=C/CC/C(C)=C/CC/C(C)=C\CC/C(C)=C\CC/C(C)=C\CC/C(C)=C\CC/C(C)=C\CC/C(C)=C\CC/C(C)=C\CC/C(C)=C\CC/C(C)=C\CC/C(C)=C\CC/C(C)=C\CC/C(C)=C\CCC(C)CCOP(=O)([O-])OP(=O)([O-])[O-]
EC numbers: 2.7.4.20 (dolichyl-diphosphate--polyphosphate phosphotransferase)

The same reaction in each source database:
- ModelSEED rxn06119 (Dolichyl-diphosphate:polyphosphate phosphotransferase; R02186): Dolichyl diphosphate = Dolichyl phosphate
